Network created by Ingenuity Pathway Analysis using the top 36 most highly connected genes disrupted by rolandic epilepsy (RE) CNVs as assessed by the Disease Association Protein-Protein Link Evaluator
Identification of new risk factors for rolandic epilepsy: CNV at Xp22.31 and alterations at cholinergic synapses. Laura Addis, et al. J Med Genet. 2018 Sep;55(9):607-616. PMC6119347, F2

Network created by Ingenuity Pathway Analysis using the top 36 most highly connected genes disrupted by rolandic epilepsy (RE) CNVs as assessed by the Disease Association Protein-Protein Link Evaluator. Orange indicates a gene within a CNV, pink a hub gene, green an epilepsy-associated gene not found within a CNV and white are genes added by Ingenuity Pathway Analysis during network generation due to direct physical or indirect (eg, via activation) interactions with the input list.

Text mining of the figure suggests these Homo sapiens genes: ADAM20, DQX1, ADAM22, ABCC6, GRID1, ERBB4, DLG2, HIBCH, ADGRA1, NRG3, NRG4, PHACTR1, SIRT3, DACT2, DCN, TJP1, ENTPD2, JUN, HAPLN3, KIRREL3, STAT1, ACACB, IKBKB, ADAMTS9, INSRR, N4BP2, ZNF385A, NOMO3, IRAK1BP1, TRIM40, KLHL17
